A drug

Properties
- Formula: C22H32O4
- Exact mass: 360.2301
- Mol weight: 360.49

Efficacy
- Antihypertensive, Platelet aggregation inhibitor, Prostaglandin I2 receptor agonist

Diseases
- Pulmonary arterial hypertension

Targets
- PTGIR

Pathways of the targets
- Neuroactive ligand-receptor interaction (hsa04080)
- Vascular smooth muscle contraction (hsa04270)
- Platelet activation (hsa04611)

Class
- Blood modifier agent
- DG01950  Antithrombotic agent
- DG01712  Antiplatelet agent
- Hormonal agent
- DG01961  Prostaglandin derivative
- DG01810  Prostacycline derivative

The drug described above: Iloprost (USAN/INN)
KEGG drug D02721
Also called: Ventavis (TN)

Classification
- Anatomical Therapeutic Chemical (ATC) classification > B BLOOD AND BLOOD FORMING ORGANS > B01 ANTITHROMBOTIC AGENTS > B01A ANTITHROMBOTIC AGENTS > B01AC Platelet aggregation inhibitors excl. heparin > B01AC11 Iloprost
- USP drug classification > Respiratory Tract/Pulmonary Agents > Pulmonary Antihypertensives > Prostacyclin Vasodilators > Iloprost
- Drug groups > Blood modifier agent > DG01950  Antithrombotic agent > DG01712  Antiplatelet agent > DG00158  Iloprost
- Drug groups > Hormonal agent > DG01961  Prostaglandin derivative > DG01810  Prostacycline derivative > DG00158  Iloprost
- Target-based classification of drugs > G Protein-coupled receptors > Rhodopsin family > Prostacyclin > PTGIR
- New drug approvals in the USA [br08319.html] > New molecular entities and new therapeutic biological products
- New drug approvals in Europe [br08329.html] > European public assessment reports (EPAR) authorised medicine
- New drug approvals in Japan [br08318.html] > Drugs with new active ingredients
- New drug approvals in the USA, Europe and Japan [br08328.html] > Approval dates by FDA, EMA and PMDA

Comment
- Prostacycline derivative
- Treatment of pulmonary hypertension
- ATC code: B01AC11
- Chemical structure group: DG00158
- Product (DG00158): D02721<US>

Cross-references
- CAS: 78919-13-8
- PubChem: 17396888
- ChEBI: 63916
- LigandBox: D02721
- NIKKAJI: J685.840F
